Sult2b1 (MGI:MGI:1926342)
Organism: Mus musculus
Type: Gene Ontology causal activity model

Annotated activities:
- Sult2b1 acts causally upstream of or within sulfate assimilation [direct assay: PMID 9647753]
- Sult2b1 has sulfotransferase activity [direct assay: PMID 9647753]